MNXR103666: RE2398

Reaction: 2 H(+) + 13'-hydroxy-gama-tocopherol + 2 O2 + 2 NADPH = 13'-Carboxy-gamma-tocopherol + 2 NADP(+) + 3 H2O
Mass and charge balanced.
Compounds:
- H(+) (MNXM1; mnx:PROTON), H, charge 1, SMILES [H+]
- 13'-hydroxy-gama-tocopherol (MNXM33319; biggM:CE5655), C28H48O3, charge 0, SMILES CC1=C(O)C=C2CC[C@@](C)(CCC[C@@H](C)CCC[C@@H](C)CCCC(C)CO)OC2=C1C
- O2 (MNXM735438; chebi:15379), O2, charge 0, SMILES O=O
- NADPH (MNXM738702; chebi:57783), C21H26N7O17P3, charge -4, SMILES NC(=O)C1=CN([C@@H]2O[C@H](COP(=O)([O-])OP(=O)([O-])OC[C@H]3O[C@@H](N4C=NC5=C4N=CN=C5N)[C@H](OP(=O)([O-])[O-])[C@@H]3O)[C@@H](O)[C@H]2O)C=CC1
- 13'-Carboxy-gamma-tocopherol (MNXM33315; chebi:168306), C28H46O4, charge 0, SMILES CC1=C(C)C2=C(C=C1O)CC[C@@](C)(CCC[C@@H](C)CCC[C@@H](C)CCCC(C)C(=O)O)O2
- NADP(+) (MNXM5; chebi:58349), C21H25N7O17P3, charge -3, SMILES NC(=O)C1=CC=C[N+]([C@@H]2O[C@H](COP(=O)([O-])OP(=O)([O-])OC[C@H]3O[C@@H](N4C=NC5=C4N=CN=C5N)[C@H](OP(=O)([O-])[O-])[C@@H]3O)[C@@H](O)[C@H]2O)=C1
- H2O (WATER; mnx:WATER), H2O, charge 0, SMILES [H]O[H]

The same reaction in each source database:
- BiGG RE2398C (RE2398): 3 H2O H2O + 2 Nicotinamide adenine dinucleotide phosphate + 13'-carboxy-gama-tocopherol = H+ + 2 Nicotinamide adenine dinucleotide phosphate - reduced + 2 O2 O2 + 13'-hydroxy-gama-tocopherol
- BiGG RE2398R (RE2398): 3 H2O H2O + 2 Nicotinamide adenine dinucleotide phosphate + 13'-carboxy-gama-tocopherol = H+ + 2 Nicotinamide adenine dinucleotide phosphate - reduced + 2 O2 O2 + 13'-hydroxy-gama-tocopherol
- VMH RE2398C: 2 O2 + h + 2 Nicotinamide adenine dinucleotide phosphate - reduced + 13-hydroxy-gama-tocopherol => 3 Water + 2 Nicotinamide adenine dinucleotide phosphate + 13-carboxy-gama-tocopherol
- VMH RE2398R: 2 O2 + h + 2 Nicotinamide adenine dinucleotide phosphate - reduced + 13-hydroxy-gama-tocopherol => 3 Water + 2 Nicotinamide adenine dinucleotide phosphate + 13-carboxy-gama-tocopherol
